microRNA: hsa-miR-4804-5p
Species: Homo sapiens
Database: DIANA-TarBase

Experimentally supported targets (1):
- SP100 (SP100 nuclear body protein)
